Pathway figure: Stem cells in the treatment of renal fibrosis: a review of preclinical and clinical studies of renal fibrosis pathogenesis
Paper: Stem cells in the treatment of renal fibrosis: a review of preclinical and clinical studies of renal fibrosis pathogenesis. Yiping Liu, et al. Stem Cell Res Ther. 2021;12:333. PMC8194041, F2
Automatic matches of the figure's words to Homo sapiens gene names (unchecked): SMAD7, SMAD4, SMAD2, SMAD3, ZEB2, ZEB1

Caption: TGF-β/Smad signaling pathway in fibrotic kidney
